SynGO synapse annotation of Pfn2
Organism: Mus musculus
Type: Gene Ontology causal activity model
Rationale: Spontaneous fusion frequency is increased in slices (Fig 6D) while the amplitude of the spontaneous responses (Fig 6A) and number of synapses (Fig 6B) remain the same in the pfn2 null mutant. Increasing the extracellular calcium also produced a bigger EPSC amplitude in pfn2 KO mice (Fig6E). These data show that the vesicular release probability is increased in absence of Profilin2. This could be related to altered presynaptic actin dynamics since depolarisation-induced actin polymerisation is synaptosomes from pfn2 null mice was impaired (Fig 7C) and no direct effects on proteins level of the release machinary itself were detected (Fig 7B).. Experimental description: The higher mEPSC frequency was not due to an increased number of synapses in the striatum of pfn2 / mice....Under resting conditions, no difference was seen in F/G-actin ratios in pfn2 / mice and control littermates (Figure 7C). [page 2997]

Annotated activities:
1. activity of Pfn2 [PMID 17541406]
   part of: presynaptic modulation of chemical synaptic transmission (occurs in glutamatergic synapse (part of striatum)) [PMID 17541406]

Gene products: Pfn2